Pathway figure: Regulatory Roles of GRK2 in Endothelial Cell Activity and Pathological Angiogenesis
Paper: Potential Regulatory Roles of GRK2 in Endothelial Cell Activity and Pathological Angiogenesis. Jiajie Kuai, et al. Front Immunol. 2021;12:698424. PMC8320431, F1
Candidate Homo sapiens genes, from OCR of the figure and alias matching: SMAD2, SMAD3, GRK2, S1PR1, CXCR2

Caption: Schematic of GRK2 signaling pathways regulating endothelial cell activity, angiogenesis, and related disease progression. On the one hand, GPCRs and non-GPCRs binding with agonists can activate Smad2/3 signal and PI3K/AKT signaling pathway, resulting in downregulation of GRK2 expression level. Reduced GRK2 expression level reduces GPCR desensitization and the inhibition of non-GPCRs. On the other hand, PGE2 activates the EP4/AC/cAMP/PKA pathway, which mediates GRK2 translocation to the cell membrane, resulting in the reduction of ERK inhibition. In different disease conditions, the decreased GRK2 expression or the increased GRK2 translocation may improve the activity of endothelial cells, and thus promote angiogenesis and disease progression. VEGF, vascular endothelial growth factor; TGFβ, transforming growth factor β; VEGFR2, vascular endothelial growth factor receptor 2; ALK5, TGF-β type I receptor ALK5 (activin receptor-like kinase 5); S1P, sphingosine 1 phosphate; S1PR1, sphingosine 1 phosphate receptor 1; β2AR, β2-adrenergic receptor; CXCR2, chemokine (C-X-C motif) receptor 2; PGE2, prostaglandin E2; EP4, prostaglandin E2 receptor 4; PI3K, phosphoinositide 3-kinase; AKT, protein kinase B; cAMP, cyclic adenosine monophosphate; PKA, Protein Kinase A; ERK, extracellular regulated protein kinases; memb, membrane; cyt, cytoplasm.
